Pathway figure: Wnt signalling pathways implicated in diabetic nephropathy
Paper: Haplotype association analysis of genes within the WNT signalling pathways in diabetic nephropathy. David H Kavanagh, et al. BMC Nephrol. 2013;14:126-126. PMC3701522, F1
Automatic matches of the figure's words to Homo sapiens gene names (unchecked): DAAM1, RHOA, APC, CTNNB1, GSK3B, CDC42, UNK
Automatic matches of the figure's words to Mus musculus gene names (unchecked): Daam1, Rhoa, Apc, Ctnnb1, Gsk3b, Cdc42, Unk

Caption: Wnt signalling pathways implicated in diabetic nephropathy. Eleven genes encoding members of the Wnt signalling pathway were prioritized for assessment of association with diabetic nephropathy (AXIN1, CALM3, CTNNB1, DAAM1, DKK2, GSK3B, NFAT5, WNT3, WNT5A, WNT6 and WNT16). (A) Canonical WNT signalling: Some WNT ligands bind to FZD and LRP receptors. DKK internalises the LRP receptors blocking canonical WNT signalling. DVL recruits the AXIN GSK3B destruction complex that is responsible for marking B-catenin for proteosomal degradation. (B) Non-canonical WNT signalling: Certain WNT ligands bind to FZD receptors and elicit the activation of DVL and heterotrimeric G-proteins which in turn can activate DAAM which regulates cytoskeletal organization and focal adhesion dynamics. In addition, activation of CALM regulates the transcription factor NFAT and modulates gene expression.
